PNP (HGNC:7892)
Organism: Homo sapiens
Type: Gene Ontology causal activity model
Gene products: PNP

Activities:
1. activity of PNP [direct assay: PMID 6771276]
   is causally upstream of or within deoxyinosine catabolic process [direct assay: PMID 6771276]
2. activity of PNP [direct assay: PMID 6771276]
   is causally upstream of or within deoxyadenosine catabolic process [direct assay: PMID 6771276]
3. activity of PNP [direct assay: PMID 6771276]
   is causally upstream of or within IMP catabolic process [direct assay: PMID 6771276]
4. activity of PNP [direct assay: PMID 6771276]
   is causally upstream of or within dAMP catabolic process [direct assay: PMID 6771276]
5. purine-nucleoside phosphorylase activity, enabled by PNP [direct assay: PMID 6771276]